3,4-cyclic oxalyl theronolactone (cpd24088) in ModelSEED biochemistry

formula C6H5O7, charge -1, mass 190.0; SMILES O=C1OCC(C(O)C(=O)[O-])OC1=O; InChIKey FTDFTFXOJYXVTH-UHFFFAOYSA-M

Synonyms: cyclic- 3,4-O-oxalyl-L-threonate

MetaCyc CPD-13910

Formed in:
- 2,3-cyclic oxalyl theronolactone <=> 3,4-cyclic oxalyl theronolactone (rxn23220)
Consumed in:
- H2O + 3,4-cyclic oxalyl theronolactone => H+ + 4-O-oxalyl-L-threonate (rxn23221)